myxochromide D biosynthetic gene cluster from Hyalangium minutum (MIBiG BGC0001418)

Organism: Hyalangium minutum (NCBI taxon 394096)
Biosynthetic class: NRPS, Type I (thioesterases mchC (Type I); release by macrolactonization); PKS, Iterative type I
Locus: KX622588.1
Annotation: completeness complete, quality questionable.

Compounds
- myxochromide D: C39H56N6O8, 736.4160 Da; SMILES C1(=O)N[C@@H](CC(C)C)C(=O)N[C@@H](C)C(=O)N[C@@H](CCC(=O)N)C(=O)O[C@H](C)[C@H](N(C)C(=O)/C=C/C=C/C=C/C=C/C=C/C=C/C=C/CC)C(=O)N[C@@H]1C; structure evidence: Mass spectrometry

Assembly line
Module 1 on mchA (PKS modular): ketosynthase - acyltransferase - dehydratase - enoylreductase - ketoreductase - ACP. iterative
Module 2 on mchB (NRPS type1): condensation (LCL) - adenylation selecting threonine [Sequence-based prediction] - methyltransferase
Module 3 on mchB (NRPS type1): condensation (LCL) - adenylation selecting alanine [Sequence-based prediction] - epimerase
Module 4 on mchC (NRPS type1): condensation (DCL) - adenylation selecting leucine [Sequence-based prediction]
Module 6 on mchC (NRPS type1): condensation (LCL) - adenylation selecting alanine [Sequence-based prediction]
Module 7 on mchC (NRPS type1): condensation (LCL) - adenylation selecting glutamine [Sequence-based prediction]

Genes, in cluster order
- APZ78686.1: uncharacterized protein
- APZ78687.1: uncharacterized protein
- APZ78688.1: pilus assembly protein PilZ
- APZ78689.1: amino acid dehydrogenase
- mchA (APZ78690.1): polyketide synthase. predicted role: biosynthetic; domain order PKS_KS(Hybrid-KS) - PKS_AT - PKS_DH - PKS_ER - PKS_KR - PKS_PP
- mchB (APZ78691.1): nonribosomal peptide synthetase. predicted role: biosynthetic; domain order Condensation_LCL - AMP-binding - nMT - PCP - Condensation_LCL - AMP-binding - PCP - Epimerization - TIGR01720
- mchC (APZ78692.1): nonribosomal peptide synthetase. predicted role: biosynthetic; domain order NRPS-COM_Nterm - Condensation_DCL - AMP-binding - PCP - Condensation_LCL - AMP-binding - PCP - Condensation_LCL - AMP-binding - PCP - Condensation_LCL - AMP-binding - PCP - Thioesterase
- mchD (APZ78693.1): membrane protein
- APZ78694.1: uncharacterized protein
- APZ78695.1: ABC transporter ATP-binding protein. predicted role: transport
- APZ78696.1: ABC transporter permease
- APZ78697.1: uncharacterized protein

References: PMID 28128551